Variant: PRPF31 mutation
KEGG variant 26121v1, Homo sapiens
Type: Loss of function
Gene: PRPF31  pre-mRNA processing factor 31

## Variations
* mutations; OmimVar: 606419

## Networks
* Spliceosome (nt06547)

## Diseases
* Retinitis pigmentosa (H00527)

## References
* Vithana EN et al. A human homolog of yeast pre-mRNA splicing gene, PRP31, underlies autosomal dominant retinitis pigmentosa on chromosome 19q13.4 (RP11). Mol Cell 8:375-81 (2001) doi:10.1016/s1097-2765(01)00305-7
